Causal activity model. Organism: Danio rerio.

1. activity of nelfb [mutant phenotype: PMID 35409193]
   is causally upstream of or within regulation of granulocyte differentiation [mutant phenotype: PMID 35409193]
2. activity of cdk9 [genetic interaction: PMID 35409193]
   is causally upstream of or within regulation of granulocyte differentiation [genetic interaction: PMID 35409193]
3. activity of nelfa [mutant phenotype: PMID 35409193]
   is causally upstream of or within regulation of granulocyte differentiation [mutant phenotype: PMID 35409193]
4. activity of nelfe [mutant phenotype: PMID 35409193]
   is causally upstream of or within regulation of granulocyte differentiation [mutant phenotype: PMID 35409193]
Other statements:
- molecular_function
- nelfb
- regulation of granulocyte differentiation

Gene products: cdk9, nelfa, nelfb, nelfe

Model: Regulation of granulocyte differentiation enabled by nelfa, nelfb, nelfe and cdk9 Drer